# HPV E7 to pyruvate generation
KEGG network element N00371, Homo sapiens
Type: Pathogen

[Definition]
E7 -| PKM

[Steps]
Step 1: E7 (Alphapapillomavirus protein E7) inhibits PKM.

[Perturbants]
* K21809 (E7)  E7; HPV protein E7

[Genes]
* PKM; pyruvate kinase M1/2 (GeneID 5315)

[Pathways]
* Human papillomavirus infection (hsa05165)

[Diseases]
* Cervical cancer (H00030)

[References]
* Zwerschke W et al. Modulation of type M2 pyruvate kinase activity by the human papillomavirus type 16 E7 oncoprotein. Proc Natl Acad Sci U S A 96:1291-6 (1999) PMID:9990017
* Mazurek S et al. Metabolic cooperation between different oncogenes during cell transformation: interaction between activated ras and HPV-16 E7. Oncogene 20:6891-8 (2001) doi:10.1038/sj.onc.1204792
* Mazurek S et al. Effects of the human papilloma virus HPV-16 E7 oncoprotein on glycolysis and glutaminolysis: role of pyruvate kinase type M2 and the glycolytic-enzyme complex. Biochem J 356:247-56 (2001) doi:10.1042/bj3560247
* Hardt PD et al. Faecal tumour M2 pyruvate kinase: a new, sensitive screening tool for colorectal cancer. Br J Cancer 91:980-4 (2004) doi:10.1038/sj.bjc.6602033
